Relations of Homo sapiens EXD1 in Comparative Toxicogenomics Database, through Pathway Commons

EXD1 is affected by aflatoxin B1 [PMID 27153756]; hydroquinone O-beta-D-glucopyranoside [PMID 17103032]; kojic acid [PMID 16595896]; paracetamol [PMID 26690555].